MNXR154093: Oxidation of 6-exomethylene simvastatin to 6-beta-hydroxy methyl simvastatin

Reaction: H(+) + O2 + NADPH + 6'-exomethylene-simvastatin-lactone form + H2O = NADP(+) + H2O2 + 6'-beta-hydroxy-methyl-simvastatin-lactone form
Mass and charge balanced.
Compounds:
- H(+) (MNXM1; mnx:PROTON), H, charge 1, SMILES [H+]
- O2 (MNXM735438; chebi:15379), O2, charge 0, SMILES O=O
- NADPH (MNXM738702; chebi:57783), C21H26N7O17P3, charge -4, SMILES NC(=O)C1=CN([C@@H]2O[C@H](COP(=O)([O-])OP(=O)([O-])OC[C@H]3O[C@@H](N4C=NC5=C4N=CN=C5N)[C@H](OP(=O)([O-])[O-])[C@@H]3O)[C@@H](O)[C@H]2O)C=CC1
- 6'-exomethylene-simvastatin-lactone form (MNXM744471; biggM:6msmv), C25H36O5, charge 0, SMILES C=C1C=C2C=CC(C)C(CCC3CC(O)CC(=O)O3)C2C(OC(=O)C(C)(C)CC)C1
- H2O (WATER; mnx:WATER), H2O, charge 0, SMILES [H]O[H]
- NADP(+) (MNXM5; chebi:58349), C21H25N7O17P3, charge -3, SMILES NC(=O)C1=CC=C[N+]([C@@H]2O[C@H](COP(=O)([O-])OP(=O)([O-])OC[C@H]3O[C@@H](N4C=NC5=C4N=CN=C5N)[C@H](OP(=O)([O-])[O-])[C@@H]3O)[C@@H](O)[C@H]2O)=C1
- H2O2 (MNXM732620; chebi:16240), H2O2, charge 0, SMILES [H]OO[H]
- 6'-beta-hydroxy-methyl-simvastatin-lactone form (MNXM744465; biggM:6hmsmv), C25H38O6, charge 0, SMILES CCC(C)(C)C(=O)OC1CC(CO)C=C2C=CC(C)C(CCC3CC(O)CC(=O)O3)C21

The same reaction in each source database:
- BiGG 6HMSMVhep (Oxidation of 6-exomethylene simvastatin to 6-beta-hydroxy methyl simvastatin): Nicotinamide adenine dinucleotide phosphate + Hydrogen peroxide + 6'-beta-hydroxy-methyl-simvastatin-lactone form = H2O H2O + H+ + Nicotinamide adenine dinucleotide phosphate - reduced + O2 O2 + 6'-exomethylene-simvastatin-lactone form
- VMH 6HMSMVhep: Water + O2 + h + Nicotinamide adenine dinucleotide phosphate - reduced + 6-exomethylene-simvastatin-lactone form => Nicotinamide adenine dinucleotide phosphate + Hydrogen peroxide + 6-beta-hydroxy-methyl-simvastatin-lactone form
